Protoporphyrin-IX biosynthesis in Rickettsia africae (strain ESF-5)

Class: Porphyrin-containing compound metabolism

Sub-pathway: coproporphyrinogen-III from 5-aminolevulinate
Step 2 of 4: Porphobilinogen deaminase, gene hemC (RAF_ORF0699), UniProt C3PNS9, EC 2.5.1.61
  4 porphobilinogen + H2O = hydroxymethylbilane + 4 NH4(+) [RHEA:13185]
  Cofactors: dipyrromethane
  Evidence for the pathway: by sequence model
Step 4 of 4: Uroporphyrinogen decarboxylase, gene hemE (RAF_ORF1259), UniProt C3PM28, EC 4.1.1.37
  uroporphyrinogen III + 4 H(+) = coproporphyrinogen III + 4 CO2 [RHEA:19865]
  Location: Cytoplasm
  Function: Catalyzes the decarboxylation of four acetate groups of uroporphyrinogen-III to yield coproporphyrinogen-III.
  Evidence for the pathway: by sequence model

Sub-pathway: protoporphyrinogen-IX from coproporphyrinogen-III (O2 route)
Step 1 of 1: Oxygen-dependent coproporphyrinogen-III oxidase, gene hemF (RAF_ORF1254), UniProt C3PM25, EC 1.3.3.3
  coproporphyrinogen III + O2 + 2 H(+) = protoporphyrinogen IX + 2 CO2 + 2 H2O [RHEA:18257]
  Cofactors: a divalent metal cation
  Location: Cytoplasm
  Evidence for the pathway: by sequence model
